LysR family transcriptional regulator, transcriptional activator for ttdABT operon
KEGG ortholog K21742
Symbol: ttdR

[Functional classification]
KEGG Orthology (KO) > Brite Hierarchies > Protein families: genetic information processing > Transcription factors
Transcription factors > Prokaryotic type > Helix-turn-helix > LysR family

[Genes in model organisms]
Escherichia coli K-12 MG1655: ttdR

[Cross-references]
COG: COG0583

[References]
Oshima T and Biville F. Functional identification of ygiP as a positive regulator of the ttdA-ttdB-ygjE operon. Microbiology 152:2129-35 (2006) PMID:16804186
